DUSP26: innate immunity interactions
Curated in InnateDB. Organism: Homo sapiens.

Complex of 3 interactors (physical association). coimmunoprecipitation, lung cancer cell line, PMID 16581800
Complex of 4 interactors (physical association). anti bait coimmunoprecipitation, neuroblastoma cell line, PMID 19043453
DUSP26 interacts with HSF4 (physical association). two hybrid, PMID 16581800; pull down, lung, PMID 16581800; affinity chromatography technology, PMID 16581800
DUSP26 interacts with KIF3A (physical association). two hybrid, PMID 19043453; anti tag coimmunoprecipitation, PMID 19043453
DUSP26 interacts with MAPK14 (physical association). pull down, thyroid cancer cell line, PMID 16924234
Phosphorylation of KIFAP3 by DUSP26 (dephosphorylation reaction; DUSP26 as enzyme, KIFAP3 as enzyme target). phosphatase assay, PMID 19043453
Phosphorylation of Mapk14 by DUSP26 (dephosphorylation reaction; DUSP26 as enzyme, Mapk14 as enzyme target). phosphatase assay, embryonic kidney cell line, PMID 15796912
Phosphorylation of MAPK14 by DUSP26 (dephosphorylation reaction; DUSP26 as enzyme, MAPK14 as enzyme target). phosphatase assay, thyroid cancer cell line, PMID 16924234